Disinhibition of SNARE formation
Signed pathway graph from Reactome. Organism: Homo sapiens.

ATP activates or gives rise to (+) STX4; ADP; UniProt:O00186 STXBP3
UniProt:O00186 STXBP3 activates or gives rise to (+) ADP; UniProt:O00186 STXBP3
STX4 activates or gives rise to (+) ADP

Genes (2): STX4, STXBP3